L-threonine biosynthesis in Vibrio parahaemolyticus serotype O3:K6 (strain RIMD 2210633)

Class: Amino-acid biosynthesis

Sub-pathway: L-threonine from L-aspartate
Step 4 of 5: Homoserine kinase, gene thrB (VP0495), UniProt Q87SC9, EC 2.7.1.39
  L-homoserine + ATP = O-phospho-L-homoserine + ADP + H(+) [RHEA:13985]
  Location: Cytoplasm
  Function: Catalyzes the ATP-dependent phosphorylation of L-homoserine to L-homoserine phosphate.
  Evidence for the pathway: by sequence model
